The chemical structures of various antifungal drug that specifically targets the ergosterol biosynthesis pathway
Insights into the role of sterol metabolism in antifungal drug resistance: a mini-review. Sunita Tanwar, et al. Front Microbiol. 2024;15(NA). PMC11502366, F1

(a) The chemical structures of various antifungal drug that specifically targets the ergosterol biosynthesis pathway. (b) Schematic representation of ergosterol biosynthesis pathway reported in S. cerevisiae. The production of ergosterol molecules begins with the condensation of acetyl-Co and takes place mainly in the ER, whereas farnesyl-PP biosynthesis occurs in the vacuole. Allylamine inhibitors inhibit squalene epoxidase, which is encoded by ERG1. Azole inhibitors primarily target ERG11, resulting in the generation of hazardous sterols. Morpholines target step catalyzed by ERG24 and ERG2, inhibiting ergosterol production, whereas polyene targets membranes’ ergosterol [Adapted and modified from Onyewu et al., 2003]

Possible Homo sapiens genes, matched automatically to the figure's text: HMGB2, ID2, FDFT1, KCNH6, MSMO1, ERG, SC5D, KCNH7
